A drug

Properties
- Formula: C34H41N3O7. (C6H8O7)2
- Exact mass: 987.3485
- Mol weight: 987.95

Efficacy
- Antineoplastic, P-Glycoprotein inhibitor

Targets
- ABCB1 (CD243)

Pathways of the targets
- ABC transporters (hsa02010)

The drug described above: Biricodar dicitrate (USAN)
KEGG drug D03128

Classification
- Target-based classification of drugs > Transporters > ABC transporters > ABCB (MDR/TAP) subfamily > ABCB1 (CD243)

Comment
- Adjuvant chemotherapy (multidrug resistance inhibitor)

Cross-references
- CAS: 174254-13-8
- PubChem: 17397283
- LigandBox: D03128
